EC 1.14.99.45: carotene epsilon-monooxygenase (BRENDA)
Synonyms: carotenoid epsilon-hydroxylase, carotenoid epsilon-ring hydroxylase, CYP97a3, CYP97C1, epsilon ring hydroxylase, epsilon-ring hydroxylase, LUT1, LUT1/CYP97C1, LUT5, LUT5/CYP97A3